# EOMES (eomesodermin)

Organism: Homo sapiens
Source: CollecTRI
Content: signed transcription factor to target gene interactions collected from curated and text-mined resources

Activated targets (2):
- IFNG (interferon gamma): CytReg, ExTRI, TRRUST; PMID 17301952, 18178806, 20056084, 22078635, 23609452, 23768572, 24006458, 26749212, 27324129
- IL17A (interleukin 17A): CytReg, ExTRI; PMID 21600798

Repressed targets (2):
- PAX6 (paired box 6): ExTRI, Pavlidis2021; PMID 19521500, 22735158
- EBF1 (EBF transcription factor 1): Pavlidis2021; PMID 22735158

Targets with no sign in the literature, counted as activated by default (22):
- ALKBH1 (alkB homolog 1, histone H2A dioxygenase): ExTRI; PMID 18163532
- CCL3 (C-C motif chemokine ligand 3): ExTRI; PMID 24006458
- CD8A (CD8 subunit alpha): ExTRI; PMID 17566017, 20060330
- CTNND1 (catenin delta 1): ExTRI; PMID 16198294
- CYFIP1 (cytoplasmic FMR1 interacting protein 1): ExTRI; PMID 18163532
- DKK1 (dickkopf Wnt signaling pathway inhibitor 1): ExTRI; PMID 17068183
- DPPA4 (developmental pluripotency associated 4): ExTRI; PMID 17068183
- ELAVL2 (ELAV like RNA binding protein 2): ExTRI; PMID 23159438
- IL2 (interleukin 2): ExTRI; PMID 24006458
- IL21 (interleukin 21): ExTRI; PMID 16951332
- IL2RB (interleukin 2 receptor subunit beta): ExTRI; PMID 21511183
- IL5 (interleukin 5): ExTRI; PMID 22118525
- INHBA (inhibin subunit beta A): ExTRI; PMID 22402664, 23584530
- KAT5 (lysine acetyltransferase 5): ExTRI; PMID 23609452
- KDM6B (lysine demethylase 6B): ExTRI; PMID 23584530
- LEFTY2 (left-right determination factor 2): ExTRI; PMID 17068183
- NES (nestin): ExTRI; PMID 20575070
- NOTCH1 (notch receptor 1): ExTRI; PMID 24338897
- PRF1 (perforin 1): ExTRI; PMID 17566017, 20096607, 23409078
- TBATA (thymus, brain and testes associated): ExTRI; PMID 23584530
- TH (tyrosine hydroxylase): ExTRI; PMID 23609452
- THY1 (Thy-1 cell surface antigen): ExTRI; PMID 17068183
